# Nitric oxide reductase FlRd-NAD(+) reductase (norW, b2711, UniProt P37596); also called Flavorubredoxin reductase, FlRd-reductase, FlavoRb reductase

Organism: Escherichia coli K-12 MG1655
EC: 1.18.1.-
Location: Cytoplasm
General function: Involved in oxidation-reduction process
Specific function: One of at least two accessory proteins for anaerobic nitric oxide (NO) reductase. Reduces the rubredoxin moiety of NO reductase

## Reactions
Reduced NO reductase rubredoxin + NAD => oxidized NO reductase rubredoxin + NADH

## Metabolites
Hydrogen ion; NAD; NADH; Nitric oxide; Nitrous oxide; Water

## Gene Ontology
Function: adenyl nucleotide binding; binding; catalytic activity; FAD or FADH2 binding; nucleoside binding; oxidoreductase activity; purine nucleoside binding
Process: metabolic process; oxidation reduction

## References
PMID 9278503, PMID 7984428, PMID 12529359, PMID 11751865, PMID 12101220, PMID 11123953, PMID 16738553